Protein–protein interaction and signaling pathway
Transcriptomic Analysis Identifies Oxidative Stress-Related Hub Genes and Key Pathways in Sperm Maturation. Ali Shakeri Abroudi, et al. Antioxidants (Basel). 2025 Aug;14(8). PMC12382826, F3

Protein–protein interaction and signaling pathway. (A) PPI network of the core genes was established using the STRING online database. (B) An investigation of the PPI of the oxidative stress-related hub genes was conducted to ascertain their participation. The red nodes represent genes with a high MCC score, while the yellow nodes indicate genes with a low MCC value

Candidate Homo sapiens genes, from OCR of the figure and alias matching: UBC, SEC24A, PPP2CB, AK3, UBE2H, UBE2D3
